MNXR197567: reaction in the MetaNetX namespace

Reaction: 1-O-(trans-sinapoyl)-beta-D-glucose + cyanidin 3-O-[6-O-(4-O-beta-D-glucosyl-p-coumaroyl)-2-O-(beta-D-xylosyl)-beta-D-glucosyl]-5-O-(6-O-malonyl-beta-D-glucoside) = D-glucose + cyanidin 3-O-[2-O-(2-O-(sinapoyl)-bata-D-xylopyranosyl) 6-O-(4-O-(beta-D-glucopyranosyl)-p-coumaroyl-bata-D-glucopyranoside] 5-O-[6-O-(malonyl) bata-D-glucopyranoside]
Mass and charge balanced.
Compounds:
- 1-O-(trans-sinapoyl)-beta-D-glucose (MNXM1106720; chebi:16546), C17H22O10, charge 0, SMILES COC1=CC(/C=C/C(=O)O[C@@H]2O[C@H](CO)[C@@H](O)[C@H](O)[C@H]2O)=CC(OC)=C1O
- cyanidin 3-O-[6-O-(4-O-beta-D-glucosyl-p-coumaroyl)-2-O-(beta-D-xylosyl)-beta-D-glucosyl]-5-O-(6-O-malonyl-beta-D-glucoside) (MNXM1370040; seedM:cpd31896), C50H55O30, charge -1, SMILES O=C1C=C2OC(C3=CC=C(O)C(O)=C3)=C(O[C@@H]3O[C@H](COC(=O)/C=C/C4=CC=C(O[C@@H]5O[C@H](CO)[C@@H](O)[C@H](O)[C@H]5O)C=C4)[C@@H](O)[C@H](O)[C@H]3O[C@@H]3OC[C@@H](O)[C@H](O)[C@H]3O)C=C2C(O[C@@H]2O[C@H](COC(=O)CC(=O)[O-])[C@@H](O)[C@H](O)[C@H]2O)=C1
- D-glucose (MNXM1364061; chebi:4167), C6H12O6, charge 0, SMILES OC[C@H]1OC(O)[C@H](O)[C@@H](O)[C@@H]1O
- cyanidin 3-O-[2-O-(2-O-(sinapoyl)-bata-D-xylopyranosyl) 6-O-(4-O-(beta-D-glucopyranosyl)-p-coumaroyl-bata-D-glucopyranoside] 5-O-[6-O-(malonyl) bata-D-glucopyranoside] (MNXM1371297; seedM:cpd29012), C61H65O34, charge -1, SMILES COC1=CC(/C=C/C(=O)O[C@H]2[C@H](O[C@H]3[C@H](OC4=C(C5=CC=C(O)C(O)=C5)OC5=CC(=O)C=C(O[C@@H]6O[C@H](COC(=O)CC(=O)[O-])[C@@H](O)[C@H](O)[C@H]6O)C5=C4)O[C@H](COC(=O)/C=C/C4=CC=C(O[C@@H]5O[C@H](CO)[C@@H](O)[C@H](O)[C@H]5O)C=C4)[C@@H](O)[C@@H]3O)OC[C@@H](O)[C@@H]2O)=CC(OC)=C1O
EC numbers: 2.3.1.al

The same reaction in each source database:
- ModelSEED rxn42245: 1-O-Sinapoyl-beta-D-glucose + cyanidin 3-O-[6-O-(4-O-beta-D-glucosyl-p-coumaroyl)-2-O-(beta-D-xylosyl)-beta-D-glucosyl]-5-O-(6-O-malonyl-beta-D-glucoside) = D-Glucose + cyanidin 3-O-[2-O-(2-O-(sinapoyl)-bata-D-xylopyranosyl) 6-O-(4-O-(beta-D-glucopyranosyl)-p-coumaroyl-bata-D-glucopyranoside] 5-O-[6-O-(malonyl) bata-D-glucopyranoside]
